ECM22 (SGD:S000004218)
Organism: Saccharomyces cerevisiae S288C
Type: Gene Ontology causal activity model

Annotated activities:
- ECM22 has DNA-binding transcription activator activity, RNA polymerase II-specific [PMID 16055745]
- ECM22 has RNA polymerase II cis-regulatory region sequence-specific DNA binding [PMID 11533229]
- ECM22 acts in positive regulation of transcription by RNA polymerase II (part of positive regulation of filamentous growth of a population of unicellular organisms in response to starvation; input FLO11; input NPR1; input PRR2; input ERG3; input ERG11; input FHN1; input NCP1) [PMID 26448198]
- ECM22 acts in positive regulation of transcription by RNA polymerase II (part of positive regulation of filamentous growth of a population of unicellular organisms in response to starvation; input FLO11; input NPR1; input PRR2; input FHN1) [PMID 26448198]
- ECM22 acts in positive regulation of transcription by RNA polymerase II (part of positive regulation of ergosterol biosynthetic process) [PMID 11533229]
- ECM22 acts in positive regulation of transcription by RNA polymerase II (part of positive regulation of sterol import) [PMID 11208779]
- ECM22 has sequence-specific DNA binding [PMID 19158363]
- ECM22 has zinc ion binding [PMID 30358795]
Other statements:
- ECM22 (located in membrane) [PMID 18675371]
- ECM22 (located in perinuclear region of cytoplasm) [PMID 18675371]